Glycan: VI3NeuAc-nLc6Cer
KEGG glycan G00088
Also called: (Gal)3 (Glc)1 (GlcNAc)2 (Neu5Ac)1 (Cer)1

Properties
* Mass: 1346.2 (Cer)
* Composition: (Gal)3 (Glc)1 (GlcNAc)2 (Neu5Ac)1 (Cer)1
* Class: Glycolipid; Sphingolipid

Reactions
* CMP-N-acetylneuraminate + nLc6Cer <=> CMP + VI3NeuAc-nLc6Cer (R06037, EC 2.4.3.6)

Pathways
* Glycosphingolipid biosynthesis - lacto and neolacto series (map00601)

Cross-references
* CCSD:  1257 1258 1259 1260 3711 5408 7591 8585 12352 14056 14387
* 14438 14485 15282 16365 16413 16472 16480 16896 17113 17363
* 18427 18490 18970 19313 21058 21295 21325 21335 21707 22398
* 23161 25464 25836 26023 26186 27602 29785 36176 36652 36913
* 37579 37642 38067 40734 40801 41131 44629 45487 48171
* GlycomeDB: 617
* JCGGDB: JCGG-STR027219

References
* 1  [PMID:2960671] Holmes EH, Hakomori S, Ostrander GK. Synthesis of type 1 and 2 lacto series glycolipid antigens in human colonic adenocarcinoma and derived cell lines is due to activation of a normally unexpressed beta 1----3N-acetylglucosaminyltransferase. J. Biol. Chem. 262 (1987) 15649-58.
